Propanoate metabolism in an organism that the file does not name
Subsystem of OptFlux repository model iAL1006, a genome-scale metabolic model of an organism that the file does not name. It holds 10 reactions and 10 genes.

- methylisocitrate_C7H10O7 <=> succinate_C4H6O4 + pyruvate_C3H4O3 in the mitochondria. (2S,3R)-3-hydroxybutane-1,2,3-tricarboxylate pyruvate-lyase (succinate-forming) (EC 4.1.3.30), encoded by Pc22g23150.
- methylisocitrate_C7H10O7 <=> H2O_H2O + (Z)-but-2-ene-1,2,3-tricarboxylate_C7H8O6 in the mitochondria. (2S,3R)-3-Hydroxybutane-1,2,3-tricarboxylate hydro-lyase (EC 4.2.1.99), encoded by Pc22g23150.
- H2O_H2O + (Z)-but-2-ene-1,2,3-tricarboxylate_C7H8O6 <=> 2-methylcitrate_C7H10O7 in the mitochondria. 2-hydroxybutane-1,2,3-tricarboxylate hydro-lyase (EC 4.2.1.79), encoded by Pc20g13350 or Pc12g11930.
- H2O_H2O + oxaloacetate_C4H4O5 + propionyl-CoA_C24H40N7O17P3S => coenzyme A_C21H36N7O16P3S + 2-methylcitrate_C7H10O7 in the mitochondria. propanoyl-CoA:oxaloacetate C-propanoyltransferase (thioester-hydrolysing, 1-carboxyethyl-forming) (EC 2.3.3.5), encoded by Pc20g13510.
- coenzyme A_C21H36N7O16P3S + S-propionyldihydrolipoamide-[enzyme]_C11H20NO2S2R => propionyl-CoA_C24H40N7O17P3S + dihydrolipoamide-[enzyme]_C8H16NOS2R in the mitochondria. propionyl-CoA:enzyme N6-(dihydrolipoyl)lysine S-propionyltransferase (EC 2.3.1.61), encoded by Pc20g08570.
- coenzyme A_C21H36N7O16P3S + ATP_C10H16N5O13P3 + propionate_C3H6O2 => diphosphate_H4O7P2 + propionyl-CoA_C24H40N7O17P3S + AMP_C10H14N5O7P in the mitochondria. propanoate:CoA ligase (AMP-forming) (EC 6.2.1.17), encoded by Pc13g05130.
- 2-oxobutanoate_C4H6O3 + lipoamide-[enzyme]_C8H14NOS2R => S-propionyldihydrolipoamide-[enzyme]_C11H20NO2S2R + CO2_CO2 in the mitochondria. 2-oxobutanoate:[dihydrolipoyllysine-residue propionyltransferase]-lipoyllysine 2-oxidoreductase (decarboxylating, acceptor-propionylating) (EC 1.2.4.2), encoded by Pc22g04770.
- H2O_H2O + 1-aminocyclopropanecarboxylate_C4H7NO2 => NH3_H3N + 2-oxobutanoate_C4H6O3 in the cytosol. 1-aminocyclopropane-1-carboxylate aminohydrolase (isomerizing) (EC 3.5.99.7), encoded by Pc22g25060 or Pc21g15960.
- (S)-methylmalonyl-CoA_C25H40N7O19P3S => propionyl-CoA_C24H40N7O17P3S + CO2_CO2 in the cytosol. (S)-methylmalonyl-CoA carboxy-lyase (propanoyl-CoA-forming) (EC 4.1.1.41), encoded by Pc22g15170.
- propionyl-CoA_C24H40N7O17P3S + H2O_H2O + ATP_C10H16N5O13P3 + CO2_CO2 => phosphate_H3O4P + (S)-methylmalonyl-CoA_C25H40N7O19P3S + ADP_C10H15N5O10P2 in the cytosol. propanoyl-CoA:carbon-dioxide ligase (ADP-forming) (EC 6.4.1.3), encoded by Pc22g15170.

Genes: Pc22g15170, Pc22g23150, Pc20g08570, Pc22g04770, Pc20g13350, Pc12g11930, Pc20g13510, Pc13g05130, Pc22g25060, Pc21g15960